PARK2-FBXW7-CUL1
Signalling relations curated in SPIKE. Organism: Homo sapiens.
E3 ubiquitin ligase

Current Opinion in Neurobiology 2004, 14:384-389

- Complex with members: PRKN, FBXW7, CUL1
- Downstream: PARK2-FBXW7-CUL1 inhibits (-) CCNE1 by ubiquitination [Imai 2004, PMID 15194120]